EC 2.4.1.231: alpha,alpha-trehalose phosphorylase (configuration-retaining)

Reaction catalysed:
- alpha,alpha-trehalose + phosphate = alpha-D-glucose + alpha-D-glucose 1-phosphate
Other names: trehalose phosphorylase
Comments:
- Unlike EC 2.4.1.64, this enzyme retains its anomeric configuration.
- Vanadate is a strong competitive inhibitor of this reversible reaction.
Class: Transferases (EC 2.-.-.-) > Glycosyltransferases (EC 2.4.-.-) > Hexosyltransferases (EC 2.4.1.-)
Rhea reactions: alpha,alpha-trehalose + phosphate = alpha-D-glucose + alpha-D-glucose 1-phosphate (RHEA:16257)

Swiss-Prot proteins (3 in 3 organisms):
- Grifola frondosa (Maitake) (Polyporus frondosus): O75003
- Lentinus sajor-caju (Oyster mushroom) (Pleurotus sajor-caju): TP (Q9UV63)
- Pleurotus pulmonarius (Pale oyster mushroom) (Agaricus pulmonarius): TP (A6YRN9)
